Organism: Tolumonas auensis (strain DSM 9187 / NBRC 110442 / TA 4)

Sub-pathway: pyridoxine 5'-phosphate from D-erythrose 4-phosphate
Step 1 of 5: D-erythrose-4-phosphate dehydrogenase, gene epd (Tola_2349), UniProt C4L9J3, EC 1.2.1.72
  D-erythrose 4-phosphate + NAD(+) + H2O = 4-phospho-D-erythronate + NADH + 2 H(+) [RHEA:12056]
  Location: Cytoplasm
  Function: Catalyzes the NAD-dependent conversion of D-erythrose 4-phosphate to 4-phosphoerythronate.
  Evidence for the pathway: by sequence model
Step 2 of 5: Erythronate-4-phosphate dehydrogenase, gene pdxB (Tola_1572), UniProt C4LF16, EC 1.1.1.290
  4-phospho-D-erythronate + NAD(+) = (R)-3-hydroxy-2-oxo-4-phosphooxybutanoate + NADH + H(+) [RHEA:18829]
  Location: Cytoplasm
  Evidence for the pathway: by sequence model

Pathway: pyridoxine 5'-phosphate biosynthesis (cofactor biosynthesis) in Tolumonas auensis (strain DSM 9187 / NBRC 110442 / TA 4).
